A KEGG ortholog group

[Functional classification]
* KEGG Orthology (KO) > Brite Hierarchies > Protein families: genetic information processing > Chromosome and associated proteins
* Chromosome and associated proteins > Eukaryotic type > Centromeric chromatin formation proteins > Kinetochore proteins > Others

The ortholog described above: biorientation of chromosomes in cell division protein 1
KEGG ortholog K27273
Symbol: BOD1

[Genes in model organisms]
* Homo sapiens (human): BOD1L2, BOD1
* Mus musculus (house mouse): Bod1
* Rattus norvegicus (rat): Bod1

[Cross-references]
* GO: 0051721 0004864

[References]
* Porter IM et al. Bod1, a novel kinetochore protein required for chromosome biorientation. J Cell Biol 179:187-97 (2007) doi:10.1083/jcb.200704098
